Reaction class: C1y-C2y:*-*:C1x+C5a+N1x-C1x+C5a+N2x; N1x-N2x:*-*:C1y+C8y-C2y+C8y
KEGG reaction class RC03492 (atom-type changes at the reaction centre, the different atoms and the matched atoms)

## Substrate-product pairs
  Sepiapterin / 6-Lactoyl-5,6,7,8-tetrahydropterin

## Reactions
  6-Lactoyl-5,6,7,8-tetrahydropterin <=> Sepiapterin (R11766)

## Pathways
  Folate biosynthesis (rn00790)
  Metabolic pathways (rn01100)
